ent-kaurenoic acid monooxygenase
EC 1.14.14.107
Class: Oxidoreductases > Acting on paired donors, with incorporation or reduction of molecular oxygen > With reduced flavin or flavoprotein as one donor, and incorporation of one atom of oxygen into the other donor
Systematic name: ent-kaur-16-en-19-oate,[reduced NADPH---hemoprotein reductase]:oxygen oxidoreductase (hydroxylating)
Also called: KAO1 (gene name); CYP88A3 (gene name); ent-kaurenoic acid oxidase

Reaction:
* ent-kaur-16-en-19-oate + 3 [reduced NADPH---hemoprotein reductase] + 3 O2 = gibberellin A12 + 3 [oxidized NADPH---hemoprotein reductase] + 4 H2O (overall reaction)
* (1a) ent-kaur-16-en-19-oate + [reduced NADPH---hemoprotein reductase] + O2 = ent-7alpha-hydroxykaur-16-en-19-oate + [oxidized NADPH---hemoprotein reductase] + H2O
* (1b) ent-7alpha-hydroxykaur-16-en-19-oate + [reduced NADPH---hemoprotein reductase] + O2 = gibberellin A12 aldehyde + [oxidized NADPH---hemoprotein reductase] + 2 H2O
* (1c) gibberellin A12 aldehyde + [reduced NADPH---hemoprotein reductase] + O2 = gibberellin A12 + [oxidized NADPH---hemoprotein reductase] + H2O

Reactions in KEGG:
* ent-7alpha-Hydroxykaur-16-en-19-oic acid + [Reduced NADPH---hemoprotein reductase] + Oxygen <=> 6beta,7beta-Dihydroxykaurenoic acid + [Oxidized NADPH---hemoprotein reductase] + H2O (R06296)
* Kaur-16-en-18-oic acid + 3 [Reduced NADPH---hemoprotein reductase] + 3 Oxygen <=> Gibberellin A12 + 3 [Oxidized NADPH---hemoprotein reductase] + 4 H2O (R10067)
* Kaur-16-en-18-oic acid + [Reduced NADPH---hemoprotein reductase] + Oxygen <=> ent-7alpha-Hydroxykaur-16-en-19-oic acid + [Oxidized NADPH---hemoprotein reductase] + H2O (R06294)
* ent-7alpha-Hydroxykaur-16-en-19-oic acid + [Reduced NADPH---hemoprotein reductase] + Oxygen <=> Gibberellin A12 aldehyde + [Oxidized NADPH---hemoprotein reductase] + 2 H2O (R06295)
* Gibberellin A12 aldehyde + [Reduced NADPH---hemoprotein reductase] + Oxygen <=> Gibberellin A12 + [Oxidized NADPH---hemoprotein reductase] + H2O (R06297)

Substrates:
* ent-kaur-16-en-19-oate; [reduced NADPH---hemoprotein reductase]; O2; ent-7alpha-hydroxykaur-16-en-19-oate; gibberellin A12 aldehyde

Products:
* gibberellin A12; [oxidized NADPH---hemoprotein reductase]; H2O; ent-7alpha-hydroxykaur-16-en-19-oate; gibberellin A12 aldehyde

Pathways:
* Diterpenoid biosynthesis (map00904)
* Metabolic pathways (map01100)
* Biosynthesis of secondary metabolites (map01110)

Comment:
* A cytochrome P-450 (heme-thiolate) protein from plants. Catalyses three sucessive oxidations of ent-kaurenoic acid. The second step includes a ring-B contraction giving the gibbane skeleton. In pumpkin (Cucurbita maxima) ent-6alpha,7alpha-dihydroxykaur-16-en-19-oate is also formed.

Orthologs:
* ent-kaurenoic acid monooxygenase (KAO, CYP88A, K04123): Arabidopsis CYP88A3, KAO2

History:
* EC 1.14.14.107 created 2002 as EC 1.14.13.79, transferred 2018 to EC 1.14.14.107

References:
* Helliwell CA et al. The CYP88A cytochrome P450, ent-kaurenoic acid oxidase, catalyzes three steps of the gibberellin biosynthesis pathway. Proc Natl Acad Sci U S A 98:2065-70 (2001) PMID:11172076
